HABP4 (hyaluronan binding protein 4)
Signalling relations curated in SPIKE. Organism: Homo sapiens.

Interacts with: NPM1 [PMID 19523114]; YBX1 (Y2H) [PMID 19523114]; CHD3 (IP) [PMID 16169070]; SRSF2 [PMID 19523114]; SMN2 [PMID 19523114]; C1QBP (Y2H) [PMID 19523114]; COIL [PMID 19523114]; FRA10AC1 (IP) [PMID 16169070]; PRMT1 (IP) [PMID 16713569]; VIM (IP) [PMID 16169070]; SYNCRIP (Y2H) [PMID 19523114]; SRSF9 (Y2H) [PMID 19523114]; ENO2 (IP) [PMID 16169070]